Organism: Pseudomonas aeruginosa PAO1
Location: Cytoplasmic
General function: regulation of transcription, DNA-templated
Specific function: DNA binding, ATP binding, transcription factor binding, protein binding, sequence-specific DNA binding

Protein: Transcriptional activator of P. aeruginosa flavohemoglobin, FhpR (fhpR?, PA2665); also called ygaA